Calcitetrol
KEGG compound C18231
Also called: 1alpha,24R,25-Trihydroxyvitamin D3; (1S,3R,5Z,7E,24R,25)-9,10-Secocholesta-5,7,10(19)-triene-1,3,24,25-tetrol

Properties
Formula: C27H44O4
Exact mass: 432.3240
Mol weight: 432.63

Reactions
Calcitriol + 2 Reduced adrenal ferredoxin + 2 H+ + Oxygen <=> Calcitetrol + 2 Oxidized adrenal ferredoxin + H2O (R09515, EC 1.14.15.16)
Secalciferol + 2 Reduced adrenal ferredoxin + 2 H+ + Oxygen <=> Calcitetrol + Oxidized adrenal ferredoxin + H2O (R11324, EC 1.14.15.18)

Pathways
Steroid biosynthesis (map00100)
Metabolic pathways (map01100)
Parathyroid hormone synthesis, secretion and action (map04928)

Classification
Lipids > ST  Sterol lipids > ST03 Secosteroids > ST0302 Vitamin D3 and derivatives

Cross-references
PubChem: 103061413
LIPIDMAPS: LMST03020686
